Pathway figure: Galectin-3 involvement in tumor progression
Paper: Galectin-3 Determines Tumor Cell Adaptive Strategies in Stressed Tumor Microenvironments. Ana Carolina Ferreira Cardoso, et al. Front Oncol. 2016;6:127. PMC4876484, F1
Automatic matches of the figure's words to Mus musculus gene names (unchecked): Lgals3, Unk, ras

Caption: Galectin-3 involvement in tumor progression. This figure represents the intra-and extracellular galectin-3 functions in processes like cell survival, migration, and angiogenesis. (A) In tumor cell, galectin-3 regulates signaling pathways like, Ras/Raf/MEK/ERK and Notch, modulating the cell survival, proliferation, and migration. Besides, NFκB and HIF positively regulate galectin-3 expression contributing to its function within the tumor microenvironment. (B) Extracellular galectin-3 promotes tumor cell migration through interaction with mediators, such as integrins and caveolin, leading to FAK stabilization. (C) Regarding angiogenesis, the full-length galectin-3 can form oligomers and bind to endothelial cell surface, preventing VEGFR and integrin internalization. In addition, galectin-3 induces VEGF release by platelets. Furthermore, galectin-3 promotes monocyte/macrophage chemotaxis toward tumor microenvironment potentializing macrophage-induced angiogenesis. ECM, extracellular matrix. Red full arrows: galectin-3 contributes directly to pathway activation. Red dashed arrows: possible interaction of galectin-3 in described pathway.
